One subsystem of Koduru2022 - Lactobacillus fermentum ATCC 14931 (BioModels MODEL2210190004), a genome-scale metabolic model of Limosilactobacillus fermentum ATCC 14931: 11 reactions and 10 genes.

1. acetate kinase, EC 2.7.2.1
   Acetate + ATP <-> Acetyl phosphate + ADP  (cytoplasm)
   Genes: COBRAProtein51

2. fumarase, EC 4.2.1.2
   Fumarate + H2O <-> L-Malate  (cytoplasm)
   Genes: COBRAProtein218

3. malolactic enzyme, EC 4.1.1.101
   H+ + L-Malate -> CO2 + L-Lactate  (cytoplasm)
   Genes: COBRAProtein323

4. glucose 6-phosphate dehydrogenase, EC 1.1.1.49
   D-Glucose 6-phosphate + NADP+ <-> 6-phospho-D-glucono-1,5-lactone + H+ + NADPH  (cytoplasm)
   Genes: COBRAProtein222

5. 6-phosphogluconolactonase, EC 3.1.1.31
   6-phospho-D-glucono-1,5-lactone + H2O -> 6-Phospho-D-gluconate + H+  (cytoplasm)
   Genes: COBRAProtein392

6. phosphogluconate dehydrogenase, EC 1.1.1.44
   6-Phospho-D-gluconate + NADP+ -> CO2 + NADPH + D-Ribulose 5-phosphate  (cytoplasm)
   Genes: COBRAProtein272

7. ribulose 5-phosphate 3-epimerase, EC 5.1.3.1
   D-Ribulose 5-phosphate <-> D-Xylulose 5-phosphate  (cytoplasm)
   Genes: COBRAProtein456

8. phosphoketolase, EC 4.1.2.9
   Phosphate + D-Xylulose 5-phosphate -> Acetyl phosphate + Glyceraldehyde 3-phosphate + H2O  (cytoplasm)
   Genes: COBRAProtein412

9. beta-D-Glucose-6-phosphate:NADP+ 1-oxoreductase, EC 1.1.1.49
   beta-D-glucose 6-phosphate + NADP+ <-> 6-phospho-D-glucono-1,5-lactone + H+ + NADPH  (cytoplasm)
   Genes: COBRAProtein222

10. phosphoketolase, EC 4.1.2.22
   D-Fructose 6-phosphate + Phosphate -> Acetyl phosphate + D-Erythrose 4-phosphate + H2O  (cytoplasm)
   Genes: COBRAProtein412

11. succinate dehydrogenase (menaquinone 7), EC 1.3.5.1
   Fumarate + Menaquinol 7 -> Menaquinone 7 + Succinate  (cytoplasm)
   Genes: COBRAProtein468 or COBRAProtein467

Genes: COBRAProtein51, COBRAProtein218, COBRAProtein222, COBRAProtein272, COBRAProtein323, COBRAProtein392, COBRAProtein412, COBRAProtein456, COBRAProtein468, COBRAProtein467

Subsystem: Heterolactic fermentation